# Numb (NUMB endocytic adaptor protein)

Organism: Mus musculus
Source: PhosphoSitePlus regulatory sites

Modified sites with a known effect (1):
- S295 phosphorylation: SPFKRQLsLRINELP | domain NumbF | function: molecular association, regulation | process: endocytosis, induced; cell motility, induced | protein binding: TrkA (induced) | PMID 21571219

Protein type: Cell development/differentiation
UniProt: Q9QZS3
